hsa-miR-663b
Homo sapiens, miRTarBase

Content: experimentally tested microRNA to target interactions; genes are those of the organism named

Repressed targets with strong evidence (4):
- IGF2 (insulin like growth factor 2): Luciferase reporter assay, qRT-PCR, Western blot (site UUGCAGCUCUCCCCUGGGCCACU, UUGCAGCUCUCCCCUGCCGGUCU); PMID 27895308
- EEF1A2 (eukaryotic translation elongation factor 1 alpha 2): Luciferase reporter assay, qRT-PCR, Western blot; PMID 25744894
- VCL (vinculin): Luciferase reporter assay, Western blotting, qRT-PCR (site GCCAUCUUCCCAGCAGGGCCACU); PMID 34923985
- BCL2L1 (BCL2 like 1): ELISA, Flow cytometry, Luciferase reporter assay, qRT-PCR, Western blotting (site GGGCCAC); PMID 32346421

Weak evidence from CLASH, PMID 23622248 (1):
PLAAT5

Weak evidence from HITS-CLIP, PMID 19536157 (5):
ACIN1, GRID2IP, GTF2A1, KCNC3, POC1A

Weak evidence from HITS-CLIP, PMID 23313552 (5):
MRPS25 NUP98 SCAMP3 ZC3H4 ZNF528

Weak evidence from HITS-CLIP, PMID 23824327 (7):
AGTRAP CNNM3 FOXK1 IL1RAPL1 LRRC3C PXMP4 SLC25A33

Weak evidence from HITS-CLIP, PMID 24906430 (1):
- CARNS1 (carnosine synthase 1)

Weak evidence from HITS-CLIP, PMID 27418678 (4):
HOOK3, LYSET, TSPAN31, ZC3H12D

Weak evidence from Microarray, qRT-PCR, PMID 22660396 (1):
- CCND2 (cyclin D2)

Weak evidence from PAR-CLIP, PMID 20371350 (3):
- FIGNL1 (fidgetin like 1)
- GPRC5C (G protein-coupled receptor class C group 5 member C)
- LRRC58 (leucine rich repeat containing 58)

Weak evidence from PAR-CLIP, PMID 21572407 (1):
- MARCHF9 (membrane associated ring-CH-type finger 9)

Weak evidence from PAR-CLIP, PMID 22012620 (3):
- NRF1 (nuclear respiratory factor 1)
- TXLNG (taxilin gamma)
- ZNF76 (zinc finger protein 76)

Weak evidence from PAR-CLIP, PMID 22100165 (2):
JADE2 TBCEL

Weak evidence from PAR-CLIP, PMID 23446348 (4):
H2AC11, SH3BP4, SOCS5, ZNF730

Weak evidence from PAR-CLIP, PMID 23592263 (10):
YIPF2, HMGA1, CYP11A1, SREBF1, GNB1L, ANK1, BTBD3, SEPTIN8, DDN, BCL9L

Weak evidence from PAR-CLIP, PMID 24398324 (2):
- SMAD7 (SMAD family member 7)
- ZBTB4 (zinc finger and BTB domain containing 4)

Weak evidence from PAR-CLIP, PMID 26701625 (7):
NACC1 SMCR8 KIF21B ZBTB46 MPP2 ELFN2 MRPS18A

Weak evidence from PAR-CLIP, PMID 27292025 (2):
- RPL41 (ribosomal protein L41)
- RNF126 (ring finger protein 126)
